Biotin biosynthesis in Legionella pneumophila (strain Paris)

Class: Cofactor biosynthesis

Member: Pimeloyl-[acyl-carrier protein] methyl ester esterase, gene bioH (lpp1430), UniProt Q5X590, EC 3.1.1.85
  6-carboxyhexanoyl-[ACP] methyl ester + H2O = 6-carboxyhexanoyl-[ACP] + methanol + H(+) [RHEA:42700]
  Location: Cytoplasm
  Evidence for the pathway: by sequence model

Sub-pathway: biotin from 7,8-diaminononanoate
Step 1 of 2: ATP-dependent dethiobiotin synthetase BioD, gene bioD (lpp1431), UniProt Q5X589, EC 6.3.3.3
  (7R,8S)-7,8-diammoniononanoate + CO2 + ATP = (4R,5S)-dethiobiotin + ADP + phosphate + 3 H(+) [RHEA:15805]
  Cofactors: Mg(2+)
  Location: Cytoplasm
  Evidence for the pathway: by sequence model
Step 2 of 2: Biotin synthase, gene bioB (lpp1428), UniProt Q5X592, EC 2.8.1.6
  (4R,5S)-dethiobiotin + (sulfur carrier)-SH + 2 reduced [2Fe-2S]-[ferredoxin] + 2 S-adenosyl-L-methionine = (sulfur carrier)-H + biotin + 2 5'-deoxyadenosine + 2 L-methionine + 2 oxidized [2Fe-2S]-[ferredoxin] [RHEA:22060]
  Cofactors: [4Fe-4S] cluster, [2Fe-2S] cluster
  Function: Catalyzes the conversion of dethiobiotin (DTB) to biotin by the insertion of a sulfur atom into dethiobiotin via a radical-based mechanism.
  Evidence for the pathway: by sequence model
